Caption: a Transboundary fractions for individual countries in a sustainable and strong climate mitigation scenario (SSP1-26), b the relative change in transboundary fractions associated with a weaker RCP, i.e., from SSP1-26 to SSP1-45; red values indicate where transboundary fractions have increased whereas blue values indicate decreases, c the relative change in transboundary fractions from a less equal SSP, i.e., from SSP1-26 to SSP3-26, d the relative change in transboundary fractions from both a weaker RCP and less equal SSP, i.e., from SSP1-26 to SSP3-45. This Figure was created using Python and the Matplotlib, Cartopy, GeoPandas, and Contextily libraries. Country borders and coastlines are from Natural Earth (public domain), and the basemap is from CartoDB Positron (CC BY 4.0)
Paper: National climate action can ameliorate, perpetuate, or exacerbate international air pollution inequalities. M. Omar Nawaz, et al. Nat Commun. 2026;17(NA). PMC12909814, F3
Pathway figure: Country-level estimates of transboundary co-benefits across four combinations of shared socioeconomic pathways (SSP) and representative concentration pathways (RCP)
